ELOVL7 (Very long chain fatty acid elongase 7, A1L3X0), Homo sapiens

Lipid metabolism enzyme curated in SwissLipids (SLP:000000250). Curated reactions: 8.

- malonyl-CoA + eicosanoyl-CoA + H+ => CoA + 3-oxodocosanoyl-CoA + CO2 [RHEA:35328]
- malonyl-CoA + (5Z,8Z,11Z,14Z)-eicosatetraenoyl-CoA + H+ => 3-oxo-(7Z,10Z,13Z,16Z)-docosatetraenoyl-CoA + CO2 + CoA [RHEA:36476]
- (6Z,9Z,12Z)-octadecatrienoyl-CoA + H+ + malonyl-CoA => 3-oxo-(8Z,11Z,14Z)-eicosatrienoyl-CoA + CoA + CO2 [RHEA:35380]
- H+ + (9Z,12Z)-octadecadienoyl-CoA + malonyl-CoA => 3-oxo-(11Z,14Z)-eicosadienoyl-CoA + CoA + CO2 [RHEA:36504]
- malonyl-CoA + H+ + (9Z)-octadecenoyl-CoA => CoA + CO2 + 3-oxo-(11Z)-eicosenoyl-CoA [RHEA:36512]
- octadecanoyl-CoA + H+ + malonyl-CoA => 3-oxoeicosanoyl-CoA + CoA + CO2 [RHEA:35320]
- hexadecanoyl-CoA + malonyl-CoA + H+ => CoA + CO2 + 3-oxooctadecanoyl-CoA [RHEA:35316]
- (9Z,12Z,15Z)-octadecatrienoyl-CoA + malonyl-CoA + H+ => 3-oxo-(11Z,14Z,17Z)-eicosatrienoyl-CoA + CO2 + CoA [RHEA:36524]